Dnmt3a (DNA methyltransferase 3A)
Mus musculus, TRRUST v2

Content: regulatory links found by sentence-based text mining and checked by hand

Activated targets (2):
- Mdm2 (MDM2 proto-oncogene): PMID 22733537
- Vtn (vitronectin): PMID 21262766, 17579209

Repressed targets (3):
- Nanog (Nanog homeobox): PMID 17938196
- Pou5f1 (POU domain, class 5, transcription factor 1): PMID 17938196
- Rb1 (RB transcriptional corepressor 1): PMID 22733537

Targets, direction not stated (3):
- Mt1 (metallothionein 1): PMID 12417732
- Ifng (interferon gamma): PMID 16724115
- Dpp6 (dipeptidylpeptidase 6): PMID 23409053
